4-Nitrophenyl-3-ketovalidamine
KEGG compound C03995
Also called: p-Nitrophenyl-3-ketovalidamine; N-(4-Nitrophenyl)-3-ketovalidamine

Properties:
* Formula: C13H16N2O6
* Exact mass: 296.1008
* Mol weight: 296.28

Reactions:
* 4-Nitrophenyl-3-ketovalidamine <=> 4-Nitroaniline + 5-D-(5/6)-5-C-(Hydroxymethyl)-2,6-dihydroxycyclohex-2-en-1-one (R04367, EC 4.3.3.1)

Cross-references:
* PubChem: 6708
* NIKKAJI: J2.412.649H
